Reactions and enzymes of one metabolic pathway
- sphingomyelin synthase (EC 2.7.8.27) [Homo sapiens SGMS1, SGMS2; Mus musculus Sgms1, Sgms2]: N-acylsphingosine + phosphatidylcholine = N-acyl-sphingosylphosphorylcholine + 1,2-diacyl-sn-glycerol
   note: natural substrates, generic
   ids: MetaCyc RXN-15211
- sphingomyelin deacylase (EC 3.5.1.109) [Homo sapiens ASAH1]: N-acyl-sphingosylphosphorylcholine + H2O = fatty acid + sphingosylphosphorylcholine
   note: natural substrates, generic
   ids: MetaCyc RXN-12339
- sphingomyelin phosphodiesterase (EC 3.1.4.12) [Homo sapiens SMPD1, ENPP7, SMPD3, SMPD4, SMPD2; Mus musculus Smpd1, Enpp7, Smpd3, Smpd4, Smpd5, Smpd2]: N-acyl-sphingosylphosphorylcholine + H2O = N-acylsphingosine + phosphocholine + H+
   note: natural substrates, generic
   ids: MetaCyc RXN-15212
Gene names in square brackets are Swiss-Prot proteins with that EC number.

Pathway: sphingomyelin metabolism (MetaCyc pathway; reactions matched in BKMS-react)